phenyl salicylate
Homo sapiens, Comparative Toxicogenomics Database, MeSH C026041

Phenyl salicylate results in increased activity of protein:
- ESR1 (PMID 22197706)

Interactions in context:
- phenyl salicylate binds to and results in increased activity of ESR1 protein (PMID 24004914)

Effects on cell and tissue processes:
- phenyl salicylate results in increased cell population proliferation, in MCF-7 Cells (PMID 24004914)
